Lysophosphatidic acid receptor 1
Homo sapiens, CORUM

G protein coupled receptors (GPCRs) form homo- and hetero-dimers or -oligomers, which are functionally important. Lysophosphatidic acid (LPA) and sphingosine-1-phosphate (S1P) are bioactive lysophopholipids involved in diverse biological processes. The study examined homo- and hetero-dimerization among three major LPA receptors (LPA(1-3)), three major S1P receptors (S1P(1-3)), as well as OGR1 and GPR4. LPA receptors form homo- and hetero-dimers within the LPA receptor subgroup and hetero-dimers with other receptors (S1P(1-3) and GPR4) (PMID: 17023202).

Synonyms: LPAR1 homodimer
Functions: G protein-coupled receptor signaling pathway; lysophosphatidic acid receptor activity
Cell line: HEK293 cells
Purification: beta galactosidase complementation
Reference: PMID 17023202

Subunits (1):
- LPAR1 (lysophosphatidic acid receptor 1): Lysophosphatidic acid receptor 1; 2 copies
